# Okadaic acid
KEGG compound C01945

Properties
Formula: C44H68O13
Exact mass: 804.4660
Mol weight: 805.00

Classification
Natural toxins > Marine biotoxins > Diarrhetic shellfish poisoning; DSP > Okadaic acid and derivatives

Cross-references
CAS: 78111-17-8
PubChem: 5049
KNApSAcK: C00039897
PDB-CCD: OKA[PDBj]
NIKKAJI: J328.374G
